MNXR144696: isotetradecanoyl-UDP-glucosyltransferase (triglucosyl)

Reaction: UDP (MNXM1102128) + Triglucosyl-1,2 diisotetradecanoylglycerol (MNXM9177) = UDP-alpha-D-glucose (MNXM1364019) + Diglucosyl-1,2 diisotetradecanoylglycerol (MNXM6245)
Not balanced or not checked.

The same reaction in each source database:
- ModelSEED rxn10249 (isotetradecanoyl-UDP-glucosyltransferase (triglucosyl)): UDP-glucose + Diglucosyl-1,2 diisotetradecanoylglycerol = UDP + Triglucosyl-1,2 diisotetradecanoylglycerol
